Reaction: 3 H(+) (MNXM1) + 3 O2 (MNXM735438) + 3 NADPH (MNXM738702) + Mg-Protoporphyrin IX 13-monomethyl ester (MNXM741291) = 3 NADP(+) (MNXM5) + Divinylprotochlorophyllide (MNXM741308) + 5 H2O (WATER)
Mass and charge balanced.

The same reaction in each source database:
- ModelSEED: 3 NADPH + 3 O2 + 2 H+ + Mg-Protoporphyrin IX 13-monomethyl ester = 5 H2O + 3 NADP + Divinylprotochlorophyllide

Names: magnesium-protoporphyrin IX monomethyl ester (oxidative) cyclase; RXN-13191.c; RXN-13191.d
EC numbers: 1.14.13.81 (magnesium-protoporphyrin IX monomethyl ester (oxidative) cyclase)
Source identifiers: ModelSEED rxn23456, ModelSEED rxn34014
MetaNetX MNXR176619
